# m-Chlorophenylbiguanide
KEGG compound C13646
Also called: mCPBG; 1-(3-Chlorophenyl)biguanide

## Properties
* Formula: C8H10ClN5
* Exact mass: 211.0625
* Mol weight: 211.6515

## Cross-references
* CAS: 48144-44-1
* PubChem: 586256
* ChEBI: 32347
* NIKKAJI: J341.557K
